CAV1: innate immunity interactions
Curated in InnateDB. Organism: Homo sapiens.

PTGS2 physically associates with CAV1 (physical association). coimmunoprecipitation, fibroblast, foreskin fibroblast cell line, PMID 11432874